Possible Homo sapiens genes, matched automatically to the figure's text: MMP14, MMP2, ADAM17, ADAM10, ATR, ATM

Caption: Strategies for targeting the NKG2D/NKG2DL axis for cancer immunotherapy. A variety of cytokines, such as IL-2, -12, -15, and -18, can modulate the function of NK cells. Strategies, such as CH3SeH HDAC, microRNA, and targeting post-transcriptional mechanisms, also play an important role in NKG2D-mediated cytotoxicity by regulating the NKG2DL expression on the tumor cell. Chemotherapy, irradiation and ionizing radiation, and current cancer therapeutic modalities induce DNA damage and upregulate the expression of NKG2DLs in cancer via the ATM/ATR pathway. Small molecule inhibitors blocking MMP and ADAM were developed to decrease shedding of soluble NKG2DLs. NKG2DL, NKG2D ligands; MMP, matrix metalloprotease; ADAM, a disintegrin and metalloprotease; HDAC, histone deacetylase. This figure was created using Adobe Illustrator.
Paper: Role of NKG2D and its ligands in cancer immunotherapy. Huifang Liu, et al. Am J Cancer Res. 2019;9(10):2064-2078. PMC6834480, F5
Pathway figure: Strategies for targeting the NKG2D/NKG2DL axis for cancer immunotherapy
